Peptidoglycan recycling in Bacillus cereus (strain G9842)

Class: Cell wall biogenesis

Member: Anhydro-N-acetylmuramic acid kinase, gene anmK (BCG9842_B2910), UniProt B7IX20, EC 2.7.1.170
  1,6-anhydro-N-acetyl-beta-muramate + ATP + H2O = N-acetyl-D-muramate 6-phosphate + ADP + H(+) [RHEA:24952]
  Evidence for the pathway: by sequence model
